Polypeptide chain elongation in Synechococcus sp. (strain CC9605)

Class: Protein biosynthesis

Member: Elongation factor P, gene efp (Syncc9605_0033), UniProt Q3ANM0
  Location: Cytoplasm
  Function: Involved in peptide bond synthesis. Stimulates efficient translation and peptide-bond synthesis on native or reconstituted 70S ribosomes in vitro. Probably functions indirectly by altering the affinity of the ribosome for aminoacyl-tRNA, thus increasing their reactivity as acceptors for peptidyl transferase.
  Evidence for the pathway: by sequence model
